iEC042_1314: Folate Metabolism
Organism: Escherichia coli 042
9 reactions and 10 genes.

reaction | equation | compartment | EC | gene rule | PMID
Glycolaldehyde dehydrogenase | Glycolaldehyde + H2O + Nicotinamide adenine dinucleotide -> Glycolate + 2 H+ + Nicotinamide adenine dinucleotide - reduced | cytosol | 1.2.1.21 | aldA [EC042_1546] | -
Aminomethyltransferase | 5-Formyltetrahydrofolate + H+ -> H2O + 5,10-Methenyltetrahydrofolate | cytosol | 2.1.2.10 | EC042_3122 | -
Methenyltetrahydrofolate cyclohydrolase | H2O + 5,10-Methenyltetrahydrofolate <-> 10-Formyltetrahydrofolate + H+ | cytosol | 3.5.4.9, 1.5.1.15 | folD [EC042_0572] | -
Formyltetrahydrofolate deformylase | 10-Formyltetrahydrofolate + H2O -> Formate + H+ + 5,6,7,8-Tetrahydrofolate | cytosol | 3.5.1.10 | purU [EC042_1288] | -
Formate-tetrahydrofolate ligase | ATP + Formate + 5,6,7,8-Tetrahydrofolate -> 10-Formyltetrahydrofolate + ADP + Phosphate | cytosol | 6.3.4.3 | - | -
Glycine Cleavage System | Glycine + Nicotinamide adenine dinucleotide + 5,6,7,8-Tetrahydrofolate -> CO2 + 5,10-Methylenetetrahydrofolate + Nicotinamide adenine dinucleotide - reduced + Ammonium | cytosol | 1.4.4.2, 1.8.1.4, 2.1.2.10 | gcvH [EC042_3115] and gcvP [EC042_3114] and gcvT [EC042_3116] and lpdA [EC042_0115] | -
Methylenetetrahydrofolate dehydrogenase (NADP) | 5,10-Methylenetetrahydrofolate + Nicotinamide adenine dinucleotide phosphate <-> 5,10-Methenyltetrahydrofolate + Nicotinamide adenine dinucleotide phosphate - reduced | cytosol | 1.5.1.5 | folD [EC042_0572] | -
Tetrahydrofolate aminomethyltransferase | H2O + 5,10-Methenyltetrahydrofolate -> 5-Formyltetrahydrofolate + H+ | cytosol | 2.1.2.10 | glyA [EC042_2755] | -
5,10-methylenetetrahydrofolate reductase (NADH) | 2 H+ + 5,10-Methylenetetrahydrofolate + Nicotinamide adenine dinucleotide - reduced -> 5-Methyltetrahydrofolate + Nicotinamide adenine dinucleotide | cytosol | 1.5.1.20 | metF [EC042_4317] | -